Organism: Burkholderia orbicola (strain AU 1054)

Member: 8-amino-7-oxononanoate synthase, gene bioF (Bcen_2318), UniProt Q1BT36, EC 2.3.1.47
  6-carboxyhexanoyl-[ACP] + L-alanine + H(+) = (8S)-8-amino-7-oxononanoate + holo-[ACP] + CO2 [RHEA:42288]
  Cofactors: pyridoxal 5'-phosphate
  Evidence for the pathway: by sequence model

Sub-pathway: biotin from 7,8-diaminononanoate
Step 1 of 2: ATP-dependent dethiobiotin synthetase BioD, gene bioD (Bcen_2319), UniProt Q1BT35, EC 6.3.3.3
  (7R,8S)-7,8-diammoniononanoate + CO2 + ATP = (4R,5S)-dethiobiotin + ADP + phosphate + 3 H(+) [RHEA:15805]
  Cofactors: Mg(2+)
  Location: Cytoplasm
  Evidence for the pathway: by sequence model
Step 2 of 2: Biotin synthase, gene bioB (Bcen_2320), UniProt Q1BT34, EC 2.8.1.6
  (4R,5S)-dethiobiotin + (sulfur carrier)-SH + 2 reduced [2Fe-2S]-[ferredoxin] + 2 S-adenosyl-L-methionine = (sulfur carrier)-H + biotin + 2 5'-deoxyadenosine + 2 L-methionine + 2 oxidized [2Fe-2S]-[ferredoxin] [RHEA:22060]
  Cofactors: [4Fe-4S] cluster, [2Fe-2S] cluster
  Evidence for the pathway: by sequence model

Pathway: biotin biosynthesis (cofactor biosynthesis) in Burkholderia orbicola (strain AU 1054).
